Acetaminophen (part 7 of 8)
Homo sapiens, Comparative Toxicogenomics Database, MeSH D000082

- [Glycochenodeoxycholic Acid co-treated with Deoxycholic Acid co-treated with Chenodeoxycholic Acid co-treated with Glycodeoxycholic Acid co-treated with Glycocholic Acid co-treated with Acetaminophen] results in increased expression of TNFRSF9 mRNA (PMID 33819548)
- [Glycochenodeoxycholic Acid co-treated with Deoxycholic Acid co-treated with Chenodeoxycholic Acid co-treated with Glycodeoxycholic Acid co-treated with Glycocholic Acid co-treated with Acetaminophen] results in decreased expression of TNFSF10 mRNA (PMID 33819548)
- [Acetaminophen co-treated with Lipopolysaccharides] results in decreased expression of TNFSF11 mRNA (PMID 31059760)
- [Glycochenodeoxycholic Acid co-treated with Deoxycholic Acid co-treated with Chenodeoxycholic Acid co-treated with Glycodeoxycholic Acid co-treated with Glycocholic Acid co-treated with Acetaminophen] results in decreased expression of TNFSF11 mRNA (PMID 33819548)
- [Acetaminophen co-treated with Lipopolysaccharides] results in decreased expression of TNFSF12 mRNA (PMID 31059760)
- [Acetaminophen co-treated with Lipopolysaccharides] results in decreased expression of TNFSF13 mRNA (PMID 31059760)
- [Dietary Carbohydrates co-treated with Acetaminophen] results in increased expression of TNFSF13 mRNA (PMID 17093179)
- [Acetaminophen co-treated with Lipopolysaccharides] affects the expression of TNFSF13B mRNA (PMID 31059760)
- [Acetaminophen co-treated with Lipopolysaccharides] results in increased expression of TNFSF14 mRNA (PMID 31059760)
- [Acetaminophen co-treated with Lipopolysaccharides] results in increased expression of TRAF2 mRNA (PMID 31059760)
- [Acetaminophen co-treated with Lipopolysaccharides] results in decreased expression of TRAF6 mRNA (PMID 31059760)
- TRIM15 gene polymorphism affects the susceptibility to Acetaminophen (PMID 26104854)
- TRMT112 gene polymorphism affects the susceptibility to Acetaminophen (PMID 26104854)
- [Acetaminophen co-treated with Glycochenodeoxycholic Acid co-treated with Deoxycholic Acid co-treated with Chenodeoxycholic Acid co-treated with Glycodeoxycholic Acid co-treated with Glycocholic Acid] results in increased expression of TSLP mRNA (PMID 34589561)
- TSPAN13 gene polymorphism affects the susceptibility to Acetaminophen (PMID 26104854)
- TTC14 gene polymorphism affects the susceptibility to Acetaminophen (PMID 26104854)
- [Acetaminophen co-treated with Lipopolysaccharides] results in increased expression of TUFM mRNA (PMID 31059760)
- [Acetaminophen co-treated with Lipopolysaccharides] results in decreased expression of TXN2 mRNA (PMID 31059760)
- [Acetaminophen co-treated with Lipopolysaccharides] results in decreased expression of TXNRD2 mRNA (PMID 31059760)
- UBAC1 gene polymorphism affects the susceptibility to Acetaminophen (PMID 26104854)
- [Glycochenodeoxycholic Acid co-treated with Deoxycholic Acid co-treated with Chenodeoxycholic Acid co-treated with Glycodeoxycholic Acid co-treated with Glycocholic Acid co-treated with Acetaminophen] results in decreased expression of UGP2 mRNA (PMID 33819548)
- [Acetaminophen co-treated with Oxygen deficiency] results in decreased expression of UGT1A1 mRNA (PMID 33811995)
- Oxygen deficiency inhibits the reaction [Acetaminophen results in increased expression of UGT1A1 mRNA] (PMID 33811995)
- UGT1A1 protein results in increased glucuronidation of Acetaminophen (PMID 17898154)
- UGT1A10 protein results in increased glucuronidation of Acetaminophen (PMID 15117964, 17898154)
- UGT1A3 protein results in increased glucuronidation of Acetaminophen (PMID 15117964)
- [Acetaminophen co-treated with Oxygen deficiency] results in decreased expression of UGT1A6 mRNA (PMID 33811995)
- Acetaminophen inhibits the reaction [UGT1A6 protein results in increased glucuronidation of 4-cresol] (PMID 32421801)
- Oxygen deficiency inhibits the reaction [Acetaminophen results in increased expression of UGT1A6 mRNA] (PMID 33811995)
- UGT1A6 gene polymorphism affects the glucuronidation of Acetaminophen (PMID 15761113)
- UGT1A6 protein results in increased glucuronidation of Acetaminophen (PMID 11186135, 11903872, 15761113)
- UGT1A7 protein results in increased glucuronidation of Acetaminophen (PMID 15117964)
- UGT1A8 protein results in increased glucuronidation of Acetaminophen (PMID 15117964)
- UGT1A9 protein results in increased glucuronidation of Acetaminophen (PMID 17898154)
- [Acetaminophen co-treated with Glycochenodeoxycholic Acid co-treated with Deoxycholic Acid co-treated with Chenodeoxycholic Acid co-treated with Glycodeoxycholic Acid co-treated with Glycocholic Acid] results in decreased expression of UGT2A3 mRNA (PMID 34589561)
- [Acetaminophen co-treated with Glycochenodeoxycholic Acid co-treated with Deoxycholic Acid co-treated with Chenodeoxycholic Acid co-treated with Glycodeoxycholic Acid co-treated with Glycocholic Acid] results in decreased expression of UGT2B15 mRNA (PMID 34589561)
- [Glycochenodeoxycholic Acid co-treated with Deoxycholic Acid co-treated with Chenodeoxycholic Acid co-treated with Glycodeoxycholic Acid co-treated with Glycocholic Acid co-treated with Acetaminophen] results in decreased expression of UGT2B15 mRNA (PMID 33819548)
- [Acetaminophen co-treated with Glycochenodeoxycholic Acid co-treated with Deoxycholic Acid co-treated with Chenodeoxycholic Acid co-treated with Glycodeoxycholic Acid co-treated with Glycocholic Acid] results in decreased expression of UGT2B4 mRNA (PMID 34589561)
- [Glycochenodeoxycholic Acid co-treated with Deoxycholic Acid co-treated with Chenodeoxycholic Acid co-treated with Glycodeoxycholic Acid co-treated with Glycocholic Acid co-treated with Acetaminophen] results in decreased expression of UGT2B4 mRNA (PMID 33819548)
- UNC45A gene polymorphism affects the susceptibility to Acetaminophen (PMID 26104854)
- [Acetaminophen co-treated with Glycochenodeoxycholic Acid co-treated with Deoxycholic Acid co-treated with Chenodeoxycholic Acid co-treated with Glycodeoxycholic Acid co-treated with Glycocholic Acid] results in increased expression of UNC5B mRNA (PMID 34589561)
- [Acetaminophen co-treated with Glycochenodeoxycholic Acid co-treated with Deoxycholic Acid co-treated with Chenodeoxycholic Acid co-treated with Glycodeoxycholic Acid co-treated with Glycocholic Acid] results in increased expression of UPP1 mRNA (PMID 34589561)
- [Acetaminophen co-treated with Lipopolysaccharides] results in decreased expression of UQCR10 mRNA (PMID 31059760)
- [Acetaminophen co-treated with Lipopolysaccharides] results in decreased expression of UQCR11 mRNA (PMID 31059760)
- [Acetaminophen co-treated with Lipopolysaccharides] results in decreased expression of UQCRB mRNA (PMID 31059760)
- [Acetaminophen co-treated with Lipopolysaccharides] results in decreased expression of UQCRFS1 mRNA (PMID 31059760)
- [Acetaminophen co-treated with Lipopolysaccharides] results in decreased expression of UQCRQ mRNA (PMID 31059760)
- [Acetaminophen co-treated with Lipopolysaccharides] results in decreased expression of VARS2 mRNA (PMID 31059760)
- VMA12 gene polymorphism affects the susceptibility to Acetaminophen (PMID 26104854)
- [Acetaminophen co-treated with Glycochenodeoxycholic Acid co-treated with Deoxycholic Acid co-treated with Chenodeoxycholic Acid co-treated with Glycodeoxycholic Acid co-treated with Glycocholic Acid] results in decreased expression of VNN1 mRNA (PMID 34589561)
- [Acetaminophen co-treated with Lipopolysaccharides] results in decreased expression of WARS2 mRNA (PMID 31059760)
- WASHC4 gene polymorphism affects the susceptibility to Acetaminophen (PMID 26104854)
- WBP2 gene polymorphism affects the susceptibility to Acetaminophen (PMID 26104854)
- WIPI1 gene polymorphism affects the susceptibility to Acetaminophen (PMID 26104854)
- WIPI2 gene polymorphism affects the susceptibility to Acetaminophen (PMID 26104854)
- [Acetaminophen co-treated with Lipopolysaccharides] results in decreased expression of YARS2 mRNA (PMID 31059760)
- YY1 affects the susceptibility to Acetaminophen (PMID 39368342)
- ZBTB38 gene polymorphism affects the susceptibility to Acetaminophen (PMID 26104854)
- ZNF24 gene polymorphism affects the susceptibility to Acetaminophen (PMID 26104854)

Effects on cell and tissue processes:
- Acetaminophen results in decreased acetyl-CoA biosynthetic process, in Hep G2 Cells (PMID 30552463)
- Acetaminophen results in increased alkaline phosphatase activity, in Liver, Cell Line (PMID 35662663)
- Acetaminophen results in increased alkaline phosphatase activity, in Hepatocytes, Cell Line (PMID 36150480)
- kaempferol analog inhibits the reaction [Acetaminophen results in increased alkaline phosphatase activity], in Hepatocytes, Cell Line (PMID 36150480)
- Triiodothyronine inhibits the reaction [Acetaminophen results in increased alkaline phosphatase activity], in Liver, Cell Line (PMID 35662663)
- Acetaminophen results in decreased angiogenesis, in Human Umbilical Vein Endothelial Cells (PMID 39032760)
- [Acetaminophen results in decreased angiogenesis] which results in decreased tube formation, in Human Umbilical Vein Endothelial Cells (PMID 39032760)
- SOCS3 protein affects the reaction [[Acetaminophen results in decreased angiogenesis] which results in decreased tube formation], in Human Umbilical Vein Endothelial Cells (PMID 39032760)
- 1,2-bis(2-aminophenoxy)ethane-N,N,N',N'-tetraacetic acid inhibits the reaction [[DNASE1L3 co-treated with Acetaminophen] results in increased apoptotic DNA fragmentation], in HeLa Cells (PMID 14725611)
- Acetaminophen affects apoptotic DNA fragmentation, in Jurkat Cells (PMID 12005112)
- Acetaminophen results in increased apoptotic DNA fragmentation, in Hepatocytes, Cell Line, Tumor (PMID 12005112, 14725611)
- Acetaminophen results in increased apoptotic DNA fragmentation, in Lymphocytes, Cells, Cultured (PMID 12005112)
- BCL2L1 inhibits the reaction [Acetaminophen affects apoptotic DNA fragmentation], in Jurkat Cells (PMID 12005112)
- [DNASE1L3 co-treated with Acetaminophen] results in increased apoptotic DNA fragmentation, in HeLa Cells (PMID 14725611)
- Acetaminophen results in increased apoptotic process, in Hepatocytes (PMID 24912781)
- Acetaminophen results in increased apoptotic process, in Jurkat Cells (PMID 12005112)
- Acetaminophen results in increased apoptotic process, in Hepatocytes, Cell Line, Tumor (PMID 12005112, 14725611)
- Acetaminophen results in increased apoptotic process, in T-Lymphocytes, Cells, Cultured (PMID 12005112)
- Acetaminophen results in increased apoptotic process, in HL-60 Cells (PMID 9444671)
- Acetaminophen results in increased apoptotic process, in Cells, Cultured (PMID 24912781)
- BCL2L1 inhibits the reaction [Acetaminophen results in increased apoptotic process], in Jurkat Cells (PMID 12005112)
- [CASP3 co-treated with Acetaminophen] results in increased apoptotic process, in Breast, Cell Line, Tumor (PMID 14725611)
- [Ethanol co-treated with Acetaminophen] results in increased apoptotic process, in Hepatocytes, Cells, Cultured (PMID 12106828)
- [Acetaminophen affects tricarboxylic acid cycle] which results in increased asparagine biosynthetic process, in Hep G2 Cells (PMID 30552463)
- Acetaminophen affects ATP biosynthetic process, in Cells, Cultured (PMID 24912781)
- Acetaminophen affects ATP biosynthetic process, in Hepatocytes (PMID 24912781)
- Acetaminophen results in decreased ATP biosynthetic process, in Hep G2 Cells (PMID 25704631)
- Acetaminophen affects ATP metabolic process, in Hep G2 Cells (PMID 32949729)
- Acetaminophen affects ATP metabolic process, in Induced Pluripotent Stem Cells (PMID 32949729)
- Acetaminophen affects ATP metabolic process, in Neural Stem Cells (PMID 32949729)
- Acetaminophen affects ATP metabolic process, in Hepatocytes, Cell Line, Transformed, Spheroids, Cellular (PMID 34762139)
- [Acetaminophen affects ATP metabolic process] which results in decreased abundance of Adenosine Triphosphate, in Hep G2 Cells (PMID 32949729)
- [Acetaminophen affects ATP metabolic process] which results in decreased abundance of Adenosine Triphosphate, in Induced Pluripotent Stem Cells (PMID 32949729)
- [Acetaminophen affects ATP metabolic process] which results in decreased abundance of Adenosine Triphosphate, in Neural Stem Cells (PMID 32949729)
- [Acetaminophen affects ATP metabolic process] which results in decreased abundance of Adenosine Triphosphate, in Hepatocytes, Cell Line, Transformed, Spheroids, Cellular (PMID 34762139)
- [Acetaminophen results in increased cell-cell signaling via exosome] which results in increased activity of and results in increased cleavage of CASP3 protein, in Hep G2 Cells (PMID 30375433)
- [Acetaminophen results in increased cell-cell signaling via exosome] which results in increased activity of and results in increased cleavage of CASP9 protein, in Hep G2 Cells (PMID 30375433)
- [Acetaminophen results in increased cell-cell signaling via exosome] which results in increased expression of APH1B mRNA, in Hep G2 Cells (PMID 30375433)
- [Acetaminophen results in increased cell-cell signaling via exosome] which results in increased expression of BNIP3 mRNA, in Hep G2 Cells (PMID 30375433)
- [Acetaminophen results in increased cell-cell signaling via exosome] which results in increased expression of CARD16 mRNA, in Hep G2 Cells (PMID 30375433)
- [Acetaminophen results in increased cell-cell signaling via exosome] which results in increased expression of CASP3 mRNA, in Hep G2 Cells (PMID 30375433)
- [Acetaminophen results in increased cell-cell signaling via exosome] which results in increased expression of CASP9 mRNA, in Hep G2 Cells (PMID 30375433)
- [Acetaminophen results in increased cell-cell signaling via exosome] which results in increased expression of CLEC2A mRNA, in Hep G2 Cells (PMID 30375433)
- [Acetaminophen results in increased cell-cell signaling via exosome] which results in increased expression of CLSPN mRNA, in Hep G2 Cells (PMID 30375433)
- [Acetaminophen results in increased cell-cell signaling via exosome] which results in increased expression of DYNLL1 mRNA, in Hep G2 Cells (PMID 30375433)
- [Acetaminophen results in increased cell-cell signaling via exosome] which results in increased expression of GGCT mRNA, in Hep G2 Cells (PMID 30375433)
- [Acetaminophen results in increased cell-cell signaling via exosome] which results in increased expression of ID3 mRNA, in Hep G2 Cells (PMID 30375433)
- [Acetaminophen results in increased cell-cell signaling via exosome] which results in increased expression of KNG1 mRNA, in Hep G2 Cells (PMID 30375433)
- [Acetaminophen results in increased cell-cell signaling via exosome] which results in increased expression of TNF mRNA, in Hep G2 Cells (PMID 30375433)
- [Acetaminophen results in increased cell-cell signaling via exosome] which results in increased expression of TPD52L1 mRNA, in Hep G2 Cells (PMID 30375433)
- [Acetaminophen results in increased cell-cell signaling via exosome] which results in increased phosphorylation of MAPK8 protein, in Hep G2 Cells (PMID 30375433)
- Acetaminophen results in increased cell chemotaxis, in Human Umbilical Vein Endothelial Cells (PMID 39032760)
- Acetaminophen results in decreased cell cycle, in HL-60 Cells (PMID 9444671)
- Acetaminophen analog results in increased cell death, in Hepatocytes, Cells, Cultured (PMID 28919358)
- Acetaminophen promotes the reaction [Staurosporine results in increased cell death], in Brain, Cell Line, Tumor (PMID 17245372)
- Acetaminophen promotes the reaction [[Staurosporine results in increased cell death] which results in decreased abundance of Glutathione], in Brain, Cell Line, Tumor (PMID 17245372)
- Acetaminophen results in increased cell death, in Hepatocytes, Cells, Cultured (PMID 23728527, 28919358, 29739258)
- Acetaminophen results in increased cell death, in Liver, Hepatocytes (PMID 25660481)
- Acetaminophen results in increased cell death, in Hep G2 Cells (PMID 25704631, 27720869, 30552463)
- Acetaminophen results in increased cell death, in Liver, Cell Line (PMID 25881548)
- Acetaminophen results in increased cell death, in Hepatocytes, Cell Line, Transformed (PMID 27720869)
- Acetylcysteine inhibits the reaction [Acetaminophen promotes the reaction [Staurosporine results in increased cell death]], in Brain, Cell Line, Tumor (PMID 17245372)
- AZD3965 promotes the reaction [Acetaminophen results in increased cell death], in Hep G2 Cells (PMID 30552463)
- Bongkrekic Acid inhibits the reaction [Acetaminophen promotes the reaction [Staurosporine results in increased cell death]], in Brain, Cell Line, Tumor (PMID 17245372)
- Buthionine Sulfoximine inhibits the reaction [Quercetin inhibits the reaction [Acetaminophen results in increased cell death]], in Liver, Cell Line (PMID 25881548)
- caffeic acid inhibits the reaction [Acetaminophen results in increased cell death], in Hepatocytes, Cell Line, Transformed (PMID 27720869)
- caffeic acid inhibits the reaction [Acetaminophen results in increased cell death], in Hep G2 Cells (PMID 27720869)
- Disulfiram inhibits the reaction [Acetaminophen promotes the reaction [Staurosporine results in increased cell death]], in Brain, Cell Line, Tumor (PMID 17245372)
- EGR1 protein affects the reaction [Acetaminophen results in increased cell death], in Hepatocytes, Cell Line, Transformed (PMID 27720869)
- Fomepizole inhibits the reaction [Acetaminophen results in increased cell death], in Hepatocytes, Cells, Cultured (PMID 29739258)
- manganese(III)-tetrakis(4-benzoic acid)porphyrin inhibits the reaction [Acetaminophen promotes the reaction [Staurosporine results in increased cell death]], in Brain, Cell Line, Tumor (PMID 17245372)
- pyrazolanthrone inhibits the reaction [Quercetin inhibits the reaction [Acetaminophen results in increased cell death]], in Liver, Cell Line (PMID 25881548)
- Quercetin inhibits the reaction [Acetaminophen results in increased cell death], in Liver, Cell Line (PMID 25881548)
- SQSTM1 protein affects the reaction [Quercetin inhibits the reaction [Acetaminophen results in increased cell death]], in Liver, Cell Line (PMID 25881548)
- zinc protoporphyrin inhibits the reaction [Quercetin inhibits the reaction [Acetaminophen results in increased cell death]], in Liver, Cell Line (PMID 25881548)
- Acetaminophen results in decreased cell growth, in Hep G2 Cells (PMID 29902661, 30552463)
- Acetaminophen analog results in decreased cell population proliferation, in Hepatocytes, Cells, Cultured (PMID 28919358)
- [Acetaminophen co-treated with Rifampin] results in decreased cell population proliferation, in Hepatocytes, Cell Line (PMID 25069801)
- Acetaminophen results in decreased cell population proliferation, in Jurkat Cells (PMID 12005112)
- Acetaminophen results in decreased cell population proliferation, in Hepatocytes, Cell Line, Tumor (PMID 12005112, 14725611)
- Acetaminophen results in decreased cell population proliferation, in T-Lymphocytes, Cells, Cultured (PMID 12005112)
- Acetaminophen results in decreased cell population proliferation, in HL-60 Cells (PMID 9444671)
- Acetaminophen results in decreased cell population proliferation, in Hepatocytes, Cells, Cultured (PMID 24685772, 28919358)
- Acetaminophen results in decreased cell population proliferation, in Hep G2 Cells (PMID 25704631, 27720869, 30552463)
- Acetaminophen results in decreased cell population proliferation, in Hepatocytes, Cell Line, Transformed (PMID 27720869)
- Acetaminophen results in decreased cell population proliferation, in Kidney, Cell Line, Transformed (PMID 27888128)
- Acetaminophen results in decreased cell population proliferation, in Fetus, Germ Cells (PMID 29665328)
- Acetaminophen results in decreased cell population proliferation, in Fetus, Testis, Germ Cells (PMID 29665328)
- Acetaminophen results in decreased cell population proliferation, in Germ Cells, Cell Line, Tumor (PMID 29665328)
- Acetaminophen results in increased cell population proliferation, in Breast, Cell Line, Tumor (PMID 10079213)
- Acetaminophen results in increased cell population proliferation, in Human Umbilical Vein Endothelial Cells (PMID 39032760)
- afimoxifene inhibits the reaction [Acetaminophen results in increased cell population proliferation], in Breast, Cell Line, Tumor (PMID 10079213)
- allyl isothiocyanate inhibits the reaction [[Acetaminophen co-treated with Rifampin] results in decreased cell population proliferation], in Hepatocytes, Cell Line (PMID 25069801)
- caffeic acid inhibits the reaction [Acetaminophen results in decreased cell population proliferation], in Hepatocytes, Cell Line, Transformed (PMID 27720869)
- caffeic acid inhibits the reaction [Acetaminophen results in decreased cell population proliferation], in Hep G2 Cells (PMID 27720869)
- EGR1 protein affects the reaction [Acetaminophen results in decreased cell population proliferation], in Hepatocytes, Cell Line, Transformed (PMID 27720869)
- Fulvestrant inhibits the reaction [Acetaminophen results in increased cell population proliferation], in Breast, Cell Line, Tumor (PMID 10079213)
- 2-(2,6-dimethylmorpholin-4-yl)-N-(5-(6-morpholin-4-yl-4-oxo-4H-pyran-2-yl)-9H-thioxanthen-2-yl)acetamide promotes the reaction [Acetaminophen results in decreased cellular metabolic process], in Fetus, Cell Line, Transformed (PMID 33971260)
- 6-hydroxy-2,5,7,8-tetramethylchroman-2-carboxylic acid inhibits the reaction [Acetaminophen results in decreased cellular metabolic process], in Liver, Cell Line (PMID 20465405)
- [Acetaminophen co-treated with [ferric nitrate results in increased abundance of Iron]] results in decreased cellular metabolic process, in Hep G2 Cells (PMID 31678598)
- [Acetaminophen co-treated with [ferric nitrate results in increased abundance of Iron]] results in decreased cellular metabolic process, in HeLa Cells (PMID 31678598)
- Acetaminophen results in decreased cellular metabolic process, in Liver, Cell Line, Transformed (PMID 33887374)
- Acetaminophen results in decreased cellular metabolic process, in Liver, Cell Line, Tumor (PMID 20465405, 33887374)
- Acetaminophen results in decreased cellular metabolic process, in Fetus, Cell Line, Transformed (PMID 33971260)
- Acetaminophen results in decreased cellular metabolic process, in Hep G2 Cells (PMID 28984147, 35354423)
- Acetaminophen results in decreased cellular metabolic process, in Hepatocytes, Cell Line, Transformed, Spheroids, Cellular (PMID 34762139)
- Acetaminophen results in decreased cellular metabolic process, in Liver, Cell Line (PMID 20465405, 35662663)
- Acetaminophen results in decreased cellular metabolic process, in Hepatocytes, Cell Line (PMID 36150480)
- Acetaminophen results in decreased cellular metabolic process, in Liver, Capillaries, Endothelial Cells (PMID 36396002)
- Acetaminophen results in decreased cellular metabolic process, in Human Umbilical Vein Endothelial Cells (PMID 39032760)
- Acetaminophen results in decreased cellular metabolic process, in Hepatocytes, Cell Line, Tumor (PMID 39827450)
- Acetylcysteine inhibits the reaction [Acetaminophen results in decreased cellular metabolic process], in Fetus, Cell Line, Transformed (PMID 33971260)
- Acetylcysteine inhibits the reaction [Acetaminophen results in decreased cellular metabolic process], in Liver, Cell Line (PMID 20465405)
- Acetylcysteine inhibits the reaction [Caffeine promotes the reaction [Acetaminophen results in decreased cellular metabolic process]], in Fetus, Cell Line, Transformed (PMID 33971260)
- Ascorbic Acid inhibits the reaction [Acetaminophen results in decreased cellular metabolic process], in Liver, Cell Line (PMID 20465405)
- Buthionine Sulfoximine promotes the reaction [Acetaminophen results in decreased cellular metabolic process], in Liver, Cell Line (PMID 20465405)
- Caffeine promotes the reaction [Acetaminophen results in decreased cellular metabolic process], in Fetus, Cell Line, Transformed (PMID 33971260)
- celastrol inhibits the reaction [Acetaminophen results in decreased cellular metabolic process], in Hep G2 Cells (PMID 28984147)
- kaempferol analog inhibits the reaction [Acetaminophen results in decreased cellular metabolic process], in Hepatocytes, Cell Line (PMID 36150480)
- [Rifampin co-treated with Acetaminophen] results in decreased cellular metabolic process, in Hep G2 Cells (PMID 35354423)
- Rifampin inhibits the reaction [[Acetaminophen co-treated with [ferric nitrate results in increased abundance of Iron]] results in decreased cellular metabolic process], in Hep G2 Cells (PMID 31678598)
- Rifampin inhibits the reaction [[Acetaminophen co-treated with [ferric nitrate results in increased abundance of Iron]] results in decreased cellular metabolic process], in HeLa Cells (PMID 31678598)
- Thioctic Acid inhibits the reaction [Acetaminophen results in decreased cellular metabolic process], in Liver, Cell Line (PMID 20465405)
- Triiodothyronine inhibits the reaction [Acetaminophen results in decreased cellular metabolic process], in Liver, Cell Line (PMID 35662663)
- Vitamin E inhibits the reaction [Acetaminophen results in decreased cellular metabolic process], in Liver, Cell Line (PMID 20465405)
- 2-(2,6-dimethylmorpholin-4-yl)-N-(5-(6-morpholin-4-yl-4-oxo-4H-pyran-2-yl)-9H-thioxanthen-2-yl)acetamide promotes the reaction [Acetaminophen results in increased cellular response to DNA damage stimulus], in Fetus, Cell Line, Transformed, Mitochondria (PMID 33971260)
- Acetaminophen results in increased cellular response to DNA damage stimulus, in Fetus, Cell Line, Transformed, Mitochondria (PMID 33971260)
- Acetylcysteine inhibits the reaction [Acetaminophen results in increased cellular response to DNA damage stimulus], in Fetus, Cell Line, Transformed, Mitochondria (PMID 33971260)
- [Caffeine co-treated with Acetaminophen] results in increased cellular response to DNA damage stimulus, in Fetus, Cell Line, Transformed, Mitochondria (PMID 33971260)
- Acetaminophen results in increased detection of oxidative stress, in Liver, Cell Line (PMID 20465405)
- [Acetaminophen results in increased detection of oxidative stress] which results in decreased abundance of Glutathione, in Liver, Cell Line (PMID 20465405)
- Acetaminophen results in increased DNA catabolic process, in Jurkat Cells (PMID 14725611)
- Acetaminophen results in increased DNA catabolic process, in HeLa Cells (PMID 14725611)
- DNASE1L3 promotes the reaction [Acetaminophen results in increased DNA catabolic process], in HeLa Cells (PMID 14725611)
- Acetaminophen results in increased DNA catabolic process, endonucleolytic, in Liver, Cell Line (PMID 20465405)
- [Acetaminophen results in decreased estradiol secretion] which results in decreased secretion of and results in decreased abundance of Estradiol, in Placenta, Cell Line, Tumor (PMID 33098425)
- Acetaminophen affects extracellular exosome assembly, in Hepatocytes (PMID 26962055)
- Acetaminophen results in increased extracellular vesicle biogenesis, in Serum (PMID 30447259)
- Acetaminophen results in increased extracellular vesicle biogenesis, in Hepatocytes, Cell Line, Tumor (PMID 30447259)
- Acetaminophen results in decreased fatty acid biosynthetic process, in Hep G2 Cells (PMID 30552463)
- [Acetaminophen affects mitotic cell cycle process] which results in increased G0 to G1 transition, in Fetus, Cell Line, Transformed (PMID 33971260)
- [[Caffeine co-treated with Acetaminophen] affects mitotic cell cycle process] which results in increased G0 to G1 transition, in Fetus, Cell Line, Transformed (PMID 33971260)
- Acetaminophen affects glucose metabolic process, in Hep G2 Cells (PMID 30552463)
- [Acetaminophen affects glucose metabolic process] which affects glycine biosynthetic process, in Hep G2 Cells (PMID 30552463)
